Glyceraldehyde
organism not stated, Comparative Toxicogenomics Database, MeSH D005985

Glyceraldehyde results in increased secretion of protein:
- INS1 (PMID 16530160)

Interactions in context:
- [ALDOB protein results in increased metabolism of fructose-1-phosphate] which results in increased chemical synthesis of Glyceraldehyde (PMID 15733923)
